# tritrans,heptacis-Undecaprenyl diphosphate
KEGG compound C19852

Properties:
* Formula: C55H92O7P2
* Exact mass: 926.6318
* Mol weight: 927.26

Reactions:
* Geranylgeranyl diphosphate + 7 Isopentenyl diphosphate <=> 7 Diphosphate + tritrans,heptacis-Undecaprenyl diphosphate (R09730, EC 2.5.1.89)

Pathways:
* Terpenoid backbone biosynthesis (map00900)

Classification:
* Lipids > PR  Prenol lipids > PR03 Polyprenols > PR0303 Bactoprenol diphosphates

Cross-references:
* PubChem: 135626319
* ChEBI: 70764
